MNXR178459: RXN0-5401.c

Reaction: D-alanine (MNXM1105731) + peptidoglycan tripeptide-Lpp crosslink (MNXM73299) = a peptidoglycan internal segment with (L-alanyl-gamma-D-glutamyl-meso-2,6-diaminopimeloyl-D-alanine) tetrapeptide (MNXM147999) + EG10544-MONOMER (MNXM511674)
Not balanced or not checked.

The same reaction in each source database:
- ModelSEED rxn28717 (RXN0-5401.c): peptidoglycan tetrapeptide, glycan chain 1 + EG10544-MONOMER = D-Alanine + peptidoglycan tripeptide-Lpp crosslink
- ModelSEED rxn28718 (RXN0-5401.p): peptidoglycan tetrapeptide, glycan chain 1 + EG10544-MONOMER = D-Alanine + peptidoglycan tripeptide-Lpp crosslink
